Activation of the NLRP3 inflammasome in the canonical pathway
The Emerging Role of Inflammasomes as Central Mediators in Inflammatory Bladder Pathology. Brian M. Inouye, et al. Curr Urol. 2018 Feb;11(2):57-72. PMC5836190, F3

Activation of the NLRP3 inflammasome in the canonical pathway. The second step of the canonical pathway is activation. DAMPs and PAMPs trigger this step and lead to activation of the NLRP3 inflammasome. Proposed cellular events involved include ROS, Ca2+signaling, and, most likely, K+ efflux. Regardless, NLRP3 inflammasome assembly is initiated and the catalytic domain of the never in mitosis gene a-related kinase 7 interacts with the LRR domain of NLRP3 causing oligomerization through binding of NACHT domains (the figure depicts only a dimer for simplicity). This leads to NLRP3 binding to ASC and ASC in turn binding to pro-caspase-1. Pro-caspase-1 molecules in close proximity lead autocatalytic cleavage of pro-caspase-1 to caspase-1 (induced proximity). Activated caspase-1 then cleaves pro-IL-1β and pro-IL-18 into their active forms (IL-1β and IL-18). Caspase-1 also cleaves gasdermin D whose N-terminus is responsible for forming a pore that results in pyroptosis and the release of IL-1β and IL-18.

Text mining of the figure suggests these Homo sapiens genes: IL16, NEK7, NLRP3
